Thermodynamics of the reactions of cytochrome-c oxidase (EC 1.9.3.1), NIST TECRDB

4 reduced cytochrome c(aq) + O2(aq) = 4 cytochrome c(aq) + 2 H2O(l)
  Morin P.E.; Freire E.; Biochemistry; 30 8494 (1991). Method: calorimetry. Buffer: phosphate MOPS Tricine and Tris.
  - T 299.4 K, pH 7.4, rating A